Pathway figure: Neutrophil degranulation and myocardial infarction
Paper: Neutrophil degranulation and myocardial infarction. Nan Zhang, et al. Cell Commun Signal. 2022;20:50. PMC8996539, F4
Text mining of the figure suggests these Homo sapiens genes: MMP2, MMP1, MMP3, MMP7, MMP13, PLG, CD36, MMP9

Caption: The mechanisms of MMP-9 in ischemic heart disease. The most common pathway for MMP-9 activation is hydrolytic proto-domains of other proteases such as MMP1, 2, 3, 7, or 13, cathepsin, and plasminogen. MMP-9 can also be activated by post-translational modifications of the domain cysteine residues, including S-glutathionylation or S-nitrosylation. The substrates of MMP-9 include ECM proteins (e.g. collagen, fibronectin, laminin, thrombo-reactive protein, and tendon in C), non-ECM substrates (various cytokines and chemokines, such as TNFα, IL-1β, TGFβ, and CXC motif ligands), and novel substrates (e.g. CD36 and citrate synthase). Thus, MMP-9 plays an essential role in ischemic heart disease by regulating macrophage phagocytosis, neutrophil apoptosis, inflammation, fibrosis, and angiogenesis. MMP matrix metalloproteinases, MI myocardial infarction, ECM extracellular matrix, TGF-β transforming growth factor β, VEGF vascular endothelial growth factor
